Text mining of the figure suggests these Homo sapiens genes: TRADD, FADD, BAX, BID, TF, ACSL4, STEAP3, GPX4

Caption: A schematic of comparison of ferroptosis and the apoptosis pathwayApoptosis (left) is mediated by both extrinsic and intrinsic pathways. The extrinsic pathway is initiated by death receptors (TNFR1, FAS, DRS) binding their ligands, leading to the formation of the DISC and activation of caspase-8, which cleaves Bid into tBid, linking to the intrinsic pathway. The intrinsic pathway involves mitochondrial outer membrane permeabilization, primarily regulated by BCL-2 family proteins (BAX, BAK), resulting in cytochrome c release, apoptosome formation with APAF1, and activation of downstream caspases (caspase-9, -3, -7). Ferroptosis (right), in contrast, is a regulated cell death mechanism driven by iron-dependent lipid peroxidation. It is initiated by iron uptake through TF and TfR1, followed by Fe3+ reduction via STEAPs and participation in the Fenton reaction. PUFAs are incorporated into phospholipids (PE-PUFA) by ACSL4 and LPCAT3, leading to lipid peroxidation mediated by ALOXs. System xCT (SLC7A11/SLC3A2) imports cystine in exchange for glutamate (Glu), contributing to GSH synthesis. GSH acts as a cofactor for GPX4, which detoxifies lipid peroxides, preventing ferroptosis. Failure of GPX4 activity leads to uncontrolled lipid peroxidation and ferroptotic cell death.DISC, death-inducing signaling complex; DRS, death receptor FAS, fas receptor; Glu, glutamate; NAC, N-acetylcysteine; PUFAs, polyunsaturated fatty acids; TF, transferrin; TfR1, transferrin receptor; TNFR1, tumor necrosis factor receptor 1
Paper: Ferroptosis as a therapeutic target in glioblastoma: Mechanisms and emerging strategies. Samine Mashayekhi, et al. Mol Ther Nucleic Acids. 2025 Sep 09;36(3). PMC12356316, F1
Pathway figure: Schematic of comparison of ferroptosis and the apoptosis pathwayApoptosis (left) is mediated by both extrinsic and intrinsic pathways
